Curated chemical-gene interactions, Comparative Toxicogenomics Database
Organism: Bos taurus

Interactions in context:
- [Adenosine Triphosphate binds to and affects the activity of P2RY2 protein] which affects the secretion of the compound (PMID 18322271)

Compound: Chlorides (MeSH D002712)
